Curated chemical-gene interactions, Comparative Toxicogenomics Database
Organism: organism not stated

The compound results in increased activity of protein:
- ESR1, ESR2 (PMID 11403899)
- AHR (PMID 18174953)
- NR1I2 (PMID 16013040)

The compound binds to protein:
- ESR1 (PMID 12463546)

Interactions in context:
- the compound promotes the reaction [Tetrachlorodibenzodioxin results in increased activity of AHR protein] (PMID 18174953)

Effects on cell and tissue processes:
- the compound results in increased positive regulation of intracellular estrogen receptor signaling pathway (PMID 30192161)

Compound: 4-nonylphenol (MeSH C041594)
